A compound

[Properties]
- Formula: C25H36O4
- Exact mass: 400.2614
- Mol weight: 400.5509

This compound is 16alpha,17-Isopropylidenedioxy-6alpha-methylprogesterone.
KEGG compound C15280
Also called: 16alpha,17-Dihydroxy-6alpha-methylpregn-4-ene-3,20-dione cyclic acetal with acetone

[Cross-references]
- PubChem: 17396277
- ChEBI: 79782
- NIKKAJI: J2.793.194D
